Pathway: pectin degradation
Organism: Lacticaseibacillus casei (strain BL23) (Lactobacillus casei)

Class: Glycan metabolism

Sub-pathway: 2-dehydro-3-deoxy-D-gluconate from pectin
Step 4 of 5: 4-deoxy-L-threo-5-hexosulose-uronate ketol-isomerase, gene kduI (LCABL_28610), UniProt B3WB42, EC 5.3.1.17
  5-dehydro-4-deoxy-D-glucuronate = 3-deoxy-D-glycero-2,5-hexodiulosonate [RHEA:23896]
  Cofactors: Zn(2+)
  Evidence for the pathway: by sequence model
